Relations between molecules in a Homo sapiens pathway from PathBank.
The pairs below are inferred automatically from reactions and complexes. Any citations are for those, not for the pair itself.

- trandolapril is used to produce trandolaprilat.

Genes (0): 
Small molecules (2): trandolapril; trandolaprilat

Pathway: Trandolapril Metabolism Pathway